Curated chemical-gene interactions, Comparative Toxicogenomics Database
Organism: Homo sapiens

The compound results in increased expression of mRNA:
- FASN, MLXIPL, NR0B2, NR1H3, NRIP1, SCD, SREBF1 (PMID 32123961)

Interactions in context:
- the compound inhibits the reaction [Cilostazol inhibits the reaction [TNF results in decreased phosphorylation of AKT1 protein]] (PMID 12807996)
- the compound inhibits the reaction [Cilostazol inhibits the reaction [TNF results in decreased phosphorylation of CREB1 protein]] (PMID 12807996)
- [Bexarotene co-treated with the compound] results in increased expression of FASN mRNA (PMID 32123961)
- [CD 3254 co-treated with the compound] results in increased expression of FASN mRNA (PMID 32123961)
- the compound inhibits the reaction [NS 1619 inhibits the reaction [Oxygen deficiency results in increased expression of FLT1 protein]] (PMID 25371888)
- [Bexarotene co-treated with the compound] results in increased expression of NR0B2 mRNA (PMID 32123961)
- [CD 3254 co-treated with the compound] results in increased expression of NR0B2 mRNA (PMID 32123961)
- [Bexarotene co-treated with the compound] results in increased expression of NR1H3 mRNA (PMID 32123961)
- [CD 3254 co-treated with the compound] results in increased expression of NR1H3 mRNA (PMID 32123961)
- NR1H3 protein promotes the reaction [the compound results in increased abundance of Lipids] (PMID 20079722)
- [CD 3254 co-treated with the compound] results in increased expression of NRIP1 mRNA (PMID 32123961)
- the compound inhibits the reaction [Cilostazol inhibits the reaction [TNF results in increased phosphorylation of PTEN protein]] (PMID 12807996)
- [CD 3254 co-treated with the compound] results in increased expression of SCD mRNA (PMID 32123961)
- [Bexarotene co-treated with the compound] results in increased expression of SREBF1 mRNA (PMID 32123961)
- [CD 3254 co-treated with the compound] results in increased expression of SREBF1 mRNA (PMID 32123961)

Effects on cell and tissue processes:
- Bexarotene promotes the reaction [[the compound affects triglyceride metabolic process] which results in increased abundance of Triglycerides], in Hepatocytes, Cell Line (PMID 32123961)
- [CD 3254 co-treated with the compound] affects triglyceride metabolic process, in Hepatocytes, Cell Line (PMID 32123961)
- [[CD 3254 co-treated with the compound] affects triglyceride metabolic process] which results in increased abundance of Triglycerides, in Hepatocytes, Cell Line (PMID 32123961)
- the compound affects triglyceride metabolic process, in Hepatocytes, Cell Line (PMID 32123961)
- [the compound affects triglyceride metabolic process] which results in increased abundance of Triglycerides, in Hepatocytes, Cell Line (PMID 32123961)
- the compound promotes the reaction [[Bexarotene affects triglyceride metabolic process] which results in increased abundance of Triglycerides], in Hepatocytes, Cell Line (PMID 32123961)

Compound: paxilline (MeSH C048220)
